# suppressor of cytokine signaling 3
KEGG ortholog K04696
Symbol: SOCS3, CIS3

Pathways
Ubiquitin mediated proteolysis (map04120)
Osteoclast differentiation (map04380)
JAK-STAT signaling pathway (map04630)
TNF signaling pathway (map04668)
map04900 (map04900)
Insulin signaling pathway (map04910)
Prolactin signaling pathway (map04917)
Adipocytokine signaling pathway (map04920)
Type II diabetes mellitus (map04930)
Insulin resistance (map04931)
Non-alcoholic fatty liver disease (map04932)
Growth hormone synthesis, secretion and action (map04935)
Hepatitis C (map05160)
Influenza A (map05164)
Herpes simplex virus 1 infection (map05168)

Functional classification
KEGG Orthology (KO) > Brite Hierarchies > Protein families: genetic information processing > Ubiquitin system
Ubiquitin system > Ubiquitin ligases (E3) > Multi subunit type E3 > Cul5 complex > Target recognizing subunit

Genes in model organisms
Homo sapiens (human): SOCS3
Mus musculus (house mouse): Socs3
Rattus norvegicus (rat): Socs3
Danio rerio (zebrafish): socs3a, socs3b

References
Dey BR et al. Suppressor of cytokine signaling (SOCS)-3 protein interacts with the insulin-like growth factor-I receptor. Biochem Biophys Res Commun 278:38-43 (2000) doi:10.1006/bbrc.2000.3762
Rui L et al. SOCS-1 and SOCS-3 block insulin signaling by ubiquitin-mediated degradation of IRS1 and IRS2. J Biol Chem 277:42394-8 (2002) doi:10.1074/jbc.C200444200
Minamoto S et al. Cloning and functional analysis of new members of STAT induced STAT inhibitor (SSI) family: SSI-2 and SSI-3. Biochem Biophys Res Commun 237:79-83 (1997) PMID:9266833
